glutamate removal from folates

Organism: Arabidopsis thaliana
Source: AraCyc 15.0

Identifier: PWY-2161B
Pathway class: Folate Biosynthesis
Evidence: experimental
References: PMID 11145267

Summary:
General Background

Folates are required in a variety of reactions (known as one-carbon metabolism) in both bacterial and mammalian tissues, where they act as carriers of one-carbon units in various oxidation states. These one-carbon units are utilized in the biosynthesis of various cellular components, including glycine, methionine, formylmethionine, thymidylate, pantothenate and purine nucleotides. 

During folate biosynthesis the enzyme EC 6.3.2.12, dihydrofolate synthase, adds an L-glutamate residue to 7,8-dihydropteroate, resulting in 7,8-dihydrofolate monoglutamate, also known as H2PteGlu1. This molecule in turn is reduced by dihydrofolate reductase to tetrahydropteroyl mono-L-glutamate (tetrahydrofolate, H4PteGlu1, or THF) (see superpathway of tetrahydrofolate biosynthesis and salvage). THF can then be converted to several other folate molecules [PMID 11501996] (see folate transformations I).

However, most folate molecules are further modified in cells by successive additions of L-glutamate residues, forming folate polyglutamates (or folylpoly-γ-glutamates) (see folate polyglutamylation). Most of the glutamate residues are added by γ-carboxy-linked polyglutamylation via an amide linkage to the γ-carboxylate group of the folate or folate derivative. Since these isopeptide bonds are different from the more common α-carboxyl-linked amide bonds, they are not hydrolyzed by most peptidases or proteases. 

About This Pathway

As vertebrates are not able to synthesize folate in vivo, they are absolutely dependent on nutritional sources, making folate a vitamin. Food folates exist mainly as the polyglutamylated forms N5-methyl-tetrahydrofolate (N5-methyl-H4PteGlun) and N10-formyl-tetrahydrofolate (N10-formyl-H4PteGlun) [PMID 405403].

In animals, during the absorption of food folates, which are usually polyglutamylated, the folate derivatives are hydrolyzed to a mono-glutamate level prior to transport by the enzyme EC 3.4.19.9, γ-glutamyl hydrolase. The monoglutamylated forms are then metabolized within the enterocyte into N5-methyl-tetrahydropteroyl mono-L-glutamate. This monoglutamyl folate coenzyme is the plasma form of the vitamin [PMID 13906633, 2736319], and is transported to peripheral tissues where it is demethylated by the vitamin B12-dependent EC 2.1.1.13, methionine synthase, to monoglutamyl tetrahydrofolate (H4PteGlu1).

γ-Glutamyl hydrolases were characterized from multiple sources, and exhibit either endo- or exopeptidase activity, depending on the organism and tissue of origin [PMID 6547136]. In mammals they are often lysosomal with an acidic pH optimum [PMID 2174100]. The enzyme is often sulfhydryl and zinc dependent [PMID 2867095, 2341911], may be heavily glycosylated [PMID 1150668, 8343522], and has molecular mass between 50 and 150 kDa.

Reaction steps:
1. a tetrahydrofolate + n H2O => tetrahydropteroyl mono-L-glutamate + n L-glutamate (EC 3.4.19.9; RXN-3741)
   enzyme: folylpolyglutamate gamma-glutamyl hydrolase, encoded by GGH2 (AT1G78680.1); Km a folylpolyglutamate(n) 0.52 µM; located in vacuole; evidence: experimental, PMID 15961386
   enzyme: γ-glutamyl hydrolase, encoded by AT1G78670.1; evidence: computational
   enzyme: gamma-glutamyl hydrolase, encoded by GGH1 (AT1G78660.1); Km a folylpolyglutamate(n) 0.79 µM; located in vacuole; evidence: experimental, PMID 15961386

Genes (3): GGH2, GGH3, GGH1
